Tceb1: innate immunity interactions
Curated in InnateDB. Organism: Mus musculus.

- Eed interacts with Tceb1 (physical association). coimmunoprecipitation, stem cell, embryo, PMID 24457600; affinity chromatography technology, PMID 24457600
- SOCS3 physically interacts with Tceb1 (physical interaction). gst pull down, kidney cell line, PMID 12783885; anti tag coimmunoprecipitation, kidney cell line, PMID 12783885
- Socs1 physically interacts with Tceb1 (physical interaction). coimmunoprecipitation, epithelial cell, collecting duct, PMID 9869640; anti tag coimmunoprecipitation, kidney cell line, PMID 15601820; pull down, PMID 9869640; affinity chromatography technology, PMID 15304214
- Tceb1 physically interacts with Socs3 (physical interaction). coimmunoprecipitation, macrophage, ascites, PMID 15601820; pull down, PMID 9869640; pull down, PMID 18590740
- Vhl physically interacts with Tceb1 (physical interaction). coimmunoprecipitation, macrophage, ascites, PMID 15601820